Organism: Homo sapiens

Complexes listed under this subunit:
1. [this subunit], LARGE2 [KEGG-MEDICUS]
2. [this subunit] x2 [PDB; PDB:9e1t, PDB:7ui6, PDB:7ui7, PDB:7zvj]

Subunit: LARGE1